Category: Fracture
Organism: Homo sapiens
Source: DisGeNet, disease

Members (13):
- BMP2, BMP7, DKK1, FAM210A, GDF2, IRX5, LRP5, MEPE, PTH, SLC25A13, SPTBN1, TGFBR2, TNFRSF1B